Arpc1a (actin related protein 2/3 complex, subunit 1A)
Rattus norvegicus, PhosphoSitePlus regulatory sites

Protein type: Cytoskeletal; Motility/polarity/chemotaxis
UniProt: Q99PD4

Modified sites with a known effect (1):
- T21 phosphorylation: HAWNRDRtQIALSPN | function: molecular association, regulation | process: cytoskeletal reorganization | protein binding: N-WASP (induced) | PMID 28972183
